Category: neuferricin neudensin
Organism: Homo sapiens
Source: OmniPath, functional category of intercellular communication
Parent category: ligand

Members (2):
- CYB5D2, NENF